# AKL1

Organism: Saccharomyces cerevisiae
Source: iPTMnet
Note: the organism is that of the substrates

Substrates (phosphorylation sites) (3):
- AKL1 (serine/threonine protein kinase AKL1): S1072 (PhosphoGRID); PMID 17330950, 17563356, 19684113, 19779198, 20702584, 21177495
- ICS2 (Ics2p): S122 (PhosphoGRID); S124 (PhosphoGRID); PMID 21177495
- SYT1 (Arf family guanine nucleotide exchange factor SYT1): S399 (PhosphoGRID); S405 (PhosphoGRID); PMID 21177495
